PURA (Homo sapiens): relations recorded in Comparative Toxicogenomics Database
This database curates links between chemicals and genes. Its gene-to-gene pairs are inferred by rule, often only because both genes are linked to the same chemical, so the cited papers may not show a direct effect.

PURA controls expression of RRM2.
PURA has its state changed by OGA.
PURA is affected by 5-fluorouracil [PMID 16584549]; Bisphenol B [PMID 34186270]; Delta(9)-tetrahydrocannabinol [PMID 29691375]; FR900359 [PMID 37730182]; N-methyl-N'-nitro-N-nitrosoguanidine [PMID 26921499]; Zinc deficiency [PMID 12888634]; aflatoxin B1 [PMID 27153756]; benzo[a]pyrene [PMID 27901495]; bisphenol A [PMID 22576693, 33221593]; butanal [PMID 26079696]; carbamazepine [PMID 25979313]; celastrol [PMID 17010675]; cisplatin [PMID 27392435]; cyclosporin A [PMID 25562108]; doxorubicin [PMID 29803840]; enzyme inhibitor [PMID 23301498]; gedunin [PMID 17010675]; haloperidol [PMID 34122009]; ivermectin [PMID 32959892]; nickel dichloride [PMID 17312168]; ribonucleotide; valproic acid [PMID 21427059, 23179753, 25979313, 26272509].
PURA is in a complex with RRM2.